Insights into the Role of Gremlin-1, a Bone Morphogenic Protein Antagonist, in Cancer Initiation and Progression
Insights into the Role of Gremlin-1, a Bone Morphogenic Protein Antagonist, in Cancer Initiation and Progression. Noha Mousaad Elemam, et al. Biomedicines. 2022 Feb;10(2):301. PMC8869528, F1

Structure and Function of Gremlin-1. (A) Schematic diagram representing the structure of Gremlin-1 with its signal sequence, glycosylation site and cysteine-rich region. (B) Gremlin-1 can bind and inhibit the BMP signaling pathways including the SMAD family as well as direct binding to vascular endothelial growth factor receptor (VEGFR) and activating its downstream signaling pathway.

Candidate Homo sapiens genes, from OCR of the figure and alias matching: SMAD4, SMAD5, SMAD1, SMAD6
